STRN3 (Homo sapiens): relations recorded in Comparative Toxicogenomics Database
Gene-to-gene relations here were derived automatically, often by joining two papers through a shared chemical. They need not mean that one gene acts on the other.

STRN3 has its state changed by AQP7 [PMID 11972053, 32406909]; AQP9 [PMID 11972053, 19341753, 32406909]; AS3MT [PMID 28537708, 32406909]; CTSL [PMID 23968587, 32406909]; GSTO1 [PMID 16930657, 32406909]; PNP [PMID 12928150, 19248796, 32406909]; SLCO1B1 [PMID 16479312, 32406909].
STRN3 is affected by 17beta-estradiol [PMID 19167446]; 2,2',4,4'-Tetrabromodiphenyl ether [PMID 31675489]; 2,4,6-tribromophenol [PMID 31675489]; 2,4-dibromophenyl 2,4,6-tribromophenyl ether [PMID 31675489]; 2-methylcholine [PMID 21179406]; 3,3',5,5'-tetrabromobisphenol A [PMID 31675489]; Arsenic Trioxide [PMID 20458559]; Enterolactone [PMID 19167446]; FR900359 [PMID 37730182]; N(alpha)-methyl-L-tryptophan [PMID 31054353]; Resveratrol [PMID 19167446, 23557933]; aflatoxin B1 [PMID 27153756]; arsenite(3-) [PMID 32406909]; benzo[a]pyrene [PMID 27901495, 30157460]; benzo[a]pyrene diol epoxide I [PMID 19150397]; bisphenol A [PMID 21786754, 30903817, 31675489]; caffeine [PMID 35688186]; copper(II) sulfate [PMID 19549813]; coumarin [PMID 35688186]; coumestrol [PMID 19167446]; cyclosporin A [PMID 25562108]; decabromodiphenyl ether [PMID 31675489]; dicrotophos [PMID 28302478]; dimethylarsinous acid [PMID 20886546]; ivermectin [PMID 32959892].
STRN3 is affected by leflunomide [PMID 28988120]; methylarsonous acid [PMID 20886546]; paracetamol [PMID 21420995]; perfluorooctane-1-sulfonic acid [PMID 27153767, 37528559]; sodium arsenite [PMID 20886546]; testosterone enanthate [PMID 17440010]; valproic acid [PMID 15901671, 23179753, 27188386].
STRN3 is in a complex with G3BP1.